antarmycin A biosynthetic gene cluster from Pseudonocardia alni (MIBiG BGC0003231)

Organism: Pseudonocardia alni (NCBI taxon 33907)
Biosynthetic class: PKS, Type I
Locus: OQ475001, positions 1-67844. Evidence linking the locus to the compound: Correlation of genomic and metabolomic data [doi:10.1021/jacsau.4c00912, PMID 39886587]
Annotation: completeness complete, quality questionable.

Compounds
antarmycin A: C60H100N2O21, 1184.6800 Da; SMILES CC1C(C)OC(O)(C(C(C(C2C(C)/C=C/C=C/C(OC(C(/C=C/C=C/C(O2)=O)C)C(C(C(C3(OC(C(C(C3)OC4CC(C)(N)C(OC5C(O)C(O)C(O)C(CO)O5)C(C)O4)C)C)O)C)O)C)=O)C)O)C)CC1OC6OC(C)C(O)C(N)(C)C6; bioactivity: Antibacterial activities against human pathogens including multidrug-resistant (MDR), E. faecium and MRSA (tested, not observed); structure evidence: Mass spectrometry [PMID 39886587, doi:10.1021/jacsau.4c00912]

Annotated genes
antA1 (WJP00499.1): AntA1
antA2 (WJP00500.1): AntA2
antA3 (WJP00501.1): AntA3
antA4 (WJP00502.1): AntA4
antA5 (WJP00503.1): AntA5

Assembly line
Module 1 on antA1 (PKS modular): ketosynthase - acyltransferase selecting acetyl-CoA - ACP
Module 2 on antA1 (PKS modular): ketosynthase - acyltransferase selecting methylmalonyl-CoA - ketoreductase (stereochemistry B1) - ACP
Module 3 on antA1 (PKS modular): ketosynthase - acyltransferase selecting malonyl-CoA - ketoreductase (stereochemistry A1) - ACP
Module 4 on antA2 (PKS modular): ketosynthase - acyltransferase selecting methylmalonyl-CoA - ketoreductase (stereochemistry C1) (inactive) - ACP
Module 5 on antA3 (PKS modular): ketosynthase - acyltransferase selecting methylmalonyl-CoA - ketoreductase (stereochemistry A2) - ACP
Module 6 on antA4 (PKS modular): ketosynthase - acyltransferase selecting methylmalonyl-CoA - ketoreductase (stereochemistry B1) - ACP
Module 7 on antA4 (PKS modular): ketosynthase - acyltransferase selecting malonyl-CoA - dehydratase - ketoreductase - ACP
Module 8 on antA5 (PKS modular): ketosynthase - acyltransferase selecting malonyl-CoA - dehydratase - ketoreductase - ACP

References: doi:10.1021/jacsau.4c00912, PMID 39886587